PBS2 (SGD:S000003664)
GO-CAM causal activity model. Organism: Saccharomyces cerevisiae S288C.

Annotated activities:
- PBS2 has MAP kinase kinase activity [PMID 7681220]
- PBS2 has MAP kinase scaffold activity; input STE11 [PMID 15200959]
- PBS2 has MAP kinase scaffold activity; input SHO1; part of osmosensory signaling pathway via Sho1 osmosensor [PMID 15200958]
- PBS2 has MAP kinase scaffold activity; input SHO1 [PMID 9180081]
- PBS2 has MAP kinase scaffold activity; input HOG1 [PMID 9180081]
- PBS2 acts in osmosensory signaling pathway [PMID 7624781]
- PBS2 acts causally upstream of or within positive regulation of macroautophagy [PMID 40524543]
- PBS2 acts in actin filament organization [PMID 7941729]
- PBS2 acts in protein import into nucleus (part of p38MAPK cascade; input HOG1) [PMID 15707964]
- PBS2 acts in hyperosmotic response [PMID 7681220]
- PBS2 has protein binding; input NBP2; input PTC1 [PMID 14685261]
- PBS2 has protein kinase activity [PMID 16319894]
Other statements:
- PBS2 (located in cellular bud neck) [PMID 10980703]
- PBS2 (located in cellular bud tip) [PMID 10980703]
- PBS2 (located in cytoplasm) [PMID 9755161]
- PBS2 (located in cytoplasmic stress granule) [PMID 26777405]